MNXR157873: Gly-Leu ABC transporters

Reaction: Gly-Leu (MNXM1093060) [side 1] + H(+) (MNXM1) [side 1] + ADP (MNXM40333) [side 1] + phosphate (MNXM9) [side 1] = Gly-Leu (MNXM1093060) [side 2] + ATP (MNXM3) [side 1] + H2O (WATER) [side 1]
Mass and charge balanced. Transport between compartments.

The same reaction in each source database:
- BiGG GLYLEUtr (Gly-Leu ABC transporters): ADP C10H12N5O10P2 [cytosol] + Phosphate [cytosol] + Gly-Leu [cytosol] = ATP C10H12N5O13P3 [cytosol] + H2O H2O [cytosol] + Gly-Leu [extracellular]
